Organism: Mus musculus
Source: miRTarBase
Content: experimentally tested microRNA to target interactions; genes are those of the organism named

Repressed targets with strong evidence (3):
- Camk2a (calcium/calmodulin-dependent protein kinase II alpha): Luciferase reporter assay, qRT-PCR, Western blot (site CGGGGAUCUCCUGUCUGCACUGU); PMID 21068402
- Cybb (cytochrome b-245, beta polypeptide): ELISA, Immunohistochemistry, Luciferase reporter assay, qRT-PCR, Western blot; PMID 28235791
- Dnmt1 (DNA methyltransferase 1): Luciferase reporter assay, Western blot (site ACCCAGAGCCCCACGUGCACUGA); PMID 22905112

Weak evidence from HITS-CLIP, PMID 19536157 (2):
Grik3, Tmem178b

Weak evidence from HITS-CLIP, PMID 21258322 (12):
Clca3a2, Gpr157, H2-T23, Hemk2, Itgb3, Mrpl51, Naip5, Ociad2, Scml4, Tbc1d24, Trim43b, Zfp607a

Weak evidence from HITS-CLIP, PMID 23142080 (3):
- Hpca (hippocalcin)
- Ms4a15 (membrane-spanning 4-domains, subfamily A, member 15)
- Rad51c (RAD51 paralog C)

Weak evidence from HITS-CLIP, PMID 23597149 (2):
- Ets1 (Ets proto-oncogene 1, transcription factor)
- Stxbp2 (syntaxin binding protein 2)

Weak evidence from HITS-CLIP, PMID 25083871 (8):
- Adam19 (ADAM metallopeptidase domain 19)
- Arrdc3 (arrestin domain containing 3)
- Ccna2 (cyclin A2)
- Cpm (carboxypeptidase M)
- Mbp (myelin basic protein)
- Robo1 (roundabout guidance receptor 1)
- Snx27 (sorting nexin family member 27)
- Ubap2l (ubiquitin-associated protein 2-like)

microRNA: mmu-miR-148b-3p
